Increase, Myocardial and vascular structural remodeling
Key event 2435, AOP-Wiki

Level of organisation: Tissue
Upstream events: Impact on sirtuins-related aging signaling pathway gene expression
Downstream events: Increase, Cardiovascular aging; Increase, Blood pressure

Part of:
- Binding and activation of AhR lead to cardiovascular aging (AOP 645, as key event)